Relations between molecules in a Saccharomyces cerevisiae pathway from KEGG (part 1 of 5).
Pathway Commons derived these pairs by rule from the database's reactions. Any PMIDs belong to those reactions, and may not test the pair.

ACO2 catalyses a step that precedes the step catalysed by IDH2.
ADH1 catalyses a step that precedes the step catalysed by ADH7.
ADH7 catalyses a step that precedes the step catalysed by ADH1.
ALG1 catalyses a step that precedes the step catalysed by ALG11, ALG13, ALG14; ALG2 [PMID 10704531, 12684507, 14709599, 14973778, 14973782].
ALG11 catalyses a step that precedes the step catalysed by ALG1, ALG2, ALG3.
ALG12 catalyses a step that precedes the step catalysed by ALG3, ALG5, ALG6, ALG8; ALG9 [PMID 11983712, 12030331, 15148656, 15945070, 16859551].
ALG13 catalyses a step that precedes the step catalysed by ALG1, ALG5, ERI1, RNR3.
ALG14 catalyses a step that precedes the step catalysed by ALG1 [PMID 10704531, 14709599, 14973778, 14973782, 16100110]; ALG5, ERI1, RNR3.
ALG2 catalyses a step that precedes the step catalysed by ALG11 [PMID 11278778, 16878994, 19282279]; ALG1.
ALG3 catalyses a step that precedes the step catalysed by ALG11, ALG12, ALG5, ALG6, ALG8; ALG9 [PMID 12030331, 12200473, 15148656, 15840742, 15945070, 16859551].
ALG5 catalyses a step that precedes the step catalysed by ALG12, ALG13, ALG14, ALG3, ALG6, ALG8, ALG9, RNR3.
ALG6 catalyses a step that precedes the step catalysed by ALG12, ALG3, ALG5, ALG9; ALG8 [PMID 10359825, 15235028, 16007612].
ALG8 catalyses a step that precedes the step catalysed by ALG12, ALG3, ALG5, ALG6, ALG9.
ALG9 catalyses a step that precedes the step catalysed by ALG12 [PMID 11983712, 12030331, 15148656, 15945070, 16859551]; ALG3, ALG5, ALG8; ALG6 [PMID 10359825, 12030331, 15148656, 15945070, 16007612, 16859551].
ARG1 catalyses a step that precedes the step catalysed by FBP1, GAD1.
ARG2 catalyses a step that precedes the step catalysed by CPA2, GAD1, GSH1, HEM1, PET112, POT1, PRO1, TRP3.
BTS1 catalyses a step that precedes the step catalysed by IDI1.
LAG1 catalyses a step that precedes the step catalysed by ARG2, HEM1, POT1.
CDS1 catalyses a step that precedes the step catalysed by FMN1, PGS1.
Each of COQ3, COQ6 catalyses a step that precedes the step catalysed by COQ5.
COQ5 catalyses a step that precedes the step catalysed by COQ3, COQ6.
CPA2 catalyses a step that precedes the step catalysed by ARG2, GAD1, GSH1, PET112, PRO1, TRP3.
CPT1 catalyses a step that precedes the step catalysed by EPT1, PGS1.
BAT1 catalyses a step that precedes the step catalysed by ARG2, CPA2, GAD1, GSH1, PET112, PRO1, TRP3.
ERI1 catalyses a step that precedes the step catalysed by ALG13, ALG14, ALG5, RNR3.
FBP1 catalyses a step that precedes the step catalysed by ARG1.
FMN1 catalyses a step that precedes the step catalysed by CDS1, RNR3.
GAD1 catalyses a step that precedes the step catalysed by ARG2, CPA2, GSH1, PET112, PRO1, TRP3.
PET112 catalyses a step that precedes the step catalysed by ARG2, CPA2, GAD1, GSH1, PRO1, TRP3.
GSH1 catalyses a step that precedes the step catalysed by ARG2, CPA2, GAD1, PET112, PRO1, TRP3.
GUK1 catalyses a step that precedes the step catalysed by PET112.
IDH2 catalyses a step that precedes the step catalysed by ACO2; BAT1 [PMID 9165094, 11264579, 12269802, 14555658, 16737955, 17432878 and 1 more].
IDI1 catalyses a step that precedes the step catalysed by BTS1 [PMID 8806705, 9741684, 10026212, 16684881].
PRO1 catalyses a step that precedes the step catalysed by ARG2, CPA2, GAD1, GSH1, PET112, TRP3.
MDH1 catalyses a step that precedes the step catalysed by PCK1.
HEM1 catalyses a step that precedes the step catalysed by ARG2, POT1.
PCK1 catalyses a step that precedes the step catalysed by MDH1.
PGS1 catalyses a step that precedes the step catalysed by CDS1, CPT1, EPT1.
PLC1 catalyses a step that precedes the step catalysed by CPT1, EPT1.
POT1 catalyses a step that precedes the step catalysed by ARG2, HEM1.
RNR3 catalyses a step that precedes the step catalysed by FMN1.
EPT1 catalyses a step that precedes the step catalysed by CPT1, PGS1.
TRP1 catalyses a step that precedes the step catalysed by TRP3.
TRP3 catalyses a step that precedes the step catalysed by ARG2, BAT1, CPA2, GAD1, GSH1, PET112, PRO1, TRP1.
Each of trans-Dec-2-enoyl-[acp], trans-Dodec-2-enoyl-[acp], trans-Hex-2-enoyl-[acp], trans-Hexadec-2-enoyl-[acp], trans-Tetradec-2-enoyl-[acp], hexadecanoic acid, holo-[acyl-carrier protein], Butyryl-[acp], (R)-3-Hydroxydodecanoyl-[acp], (R)-3-Hydroxyhexanoyl-[acp], decanoyl-[acyl-carrier protein], myristoyl-[acyl-carrier protein], palmitoyl-[acyl-carrier protein], Hexanoyl-[acp], 5-(N,N-hexamethylene)amiloride, octanoyl-[acyl-carrier protein] is consumed under control of FAS1.
Each of 2-hexaprenyl-6-methoxyphenol, 2-Polyprenyl-6-methoxyphenol is consumed under control of COQ6.
Each of alpha-Isopropylmalate, 2-isopropylmaleic acid, 3-Isopropylmalate is consumed under control of LEU1.
N,N'-diacetylchitobiosyldiphosphodolichol is consumed under control of ALG1, ALG13, ALG14.
Each of acetaldehyde, ethanol is consumed under control of ADH1, ADH7.
coenzyme A is consumed under control of ARG2, HEM1; POT1 [PMID 1679347, 8656081, 11734571].
acetyl-CoA is consumed under control of ARG2, POT1.
succinyl-CoA is consumed under control of HEM1 [PMID 1939222, 16121195].
S-adenosyl-L-methionine is consumed under control of COQ3 [PMID 10777520]; COQ5 [PMID 9083049].
Each of glycine, 5-aminolevulinic acid is consumed under control of HEM1.
Each of butyryl-CoA, octanoyl-CoA, hexanoyl-CoA, 3-oxohexanoyl-CoA, 3-oxolauroyl-CoA, 3-oxooctanoyl-CoA, decanoyl-CoA, 3-oxodecanoyl-CoA is consumed under control of POT1.
Each of L-leucine, C00671, hydrogen peroxide, L-valine, 3-methyl-2-oxobutanoic acid, L-alanine, L-isoleucine, 4-methyl-2-oxopentanoic acid is consumed under control of BAT1.
Each of dihydrofolic acid, dTMP, (6R)-5,10-methylenetetrahydrofolic acid is consumed under control of CDC21.
5'-xanthylic acid is consumed under control of IMD3.
Each of (N(omega)-L-arginino)succinic acid, L-citrulline is consumed under control of ARG1.
Each of dolichyl diphosphate, glycan G00008, N-\{alpha-Glc-(1->2)-alpha-Glc-(1->3)-alpha-Glc-(1->3)-alpha-Man-(1->2)-alpha-Man-(1->2)-alpha-Man-(1->3)-[alpha-Man-(1->2)-alpha-Man-(1->3)-[alpha-Man-(1->2)-alpha-Man-(1->6)]-alpha-Man-(1->6)]-beta-Man-(1->4)-beta-GlcNAc-(1->4)-beta-GlcNAc\}-L-Asn residue is consumed under control of OST4.
Each of nicotinic acid D-ribonucleotide, nicotinic acid, 5-O-phosphono-alpha-D-ribofuranosyl diphosphate is consumed under control of NPT1.
dolichyl D-mannosyl phosphate is consumed under control of ALG12 [PMID 11983712]; ALG3 [PMID 12200473, 15840742]; ALG9 [PMID 12030331, 15148656, 15945070, 16859551].
dolichyl beta-D-glucosyl phosphate is consumed under control of ALG5; ALG6 [PMID 10359825, 16007612]; ALG8 [PMID 15235028, 16007612].
GDP-alpha-D-mannose is consumed under control of ALG11 [PMID 11278778]; ALG1 [PMID 10704531, 14709599, 14973778, 14973782]; ALG2 [PMID 12684507, 16878994, 19282279].
Each of Neuberg ester, beta-D-fructofuranose 6-phosphate, beta-D-fructofuranose 1,6-bisphosphate is consumed under control of FBP1.
Each of Thioredoxin, dADP, trypanothione, thioredoxin disulfide, dCDP, dGDP, Oxidized trypanothione, ROOH is consumed under control of RNR3.
Each of sn-glycerol 3-phosphate, 1-(3-sn-phosphatidyl)-sn-glycerol 3-phosphate is consumed under control of PGS1.
Each of ferricytochrome c, ferrocytochrome c, all-trans-retinol, all-trans-retinal, 3-chloroacrylaldehyde, trans-3-chloroprop-2-en-1-ol, cis-3-chloroprop-2-en-1-ol, cis-3-Chloroallyl aldehyde, Cytochrome cL, Reduced cytochrome cL is consumed under control of ADH1.
L-glutamic acid is consumed under control of ARG2, CPA2, GAD1, GSH1, PET112, PRO1, TRP3.
adenosine 5'-monophosphate is consumed under control of ARG1, FBP1.
Each of phosphatidylethanolamine, 1-(alk-1-enyl)-2-acyl-sn-glycero-3-phosphoethanolamine, O-phosphoethanolamine, diglyceride, 1-alkenyl-2-acylglycerol, CMP-2-aminoethylphosphonate, 1-alkyl-2-acyl-sn-glycerol is consumed under control of EPT1.
Each of ITP, IDP, phosphoenolpyruvic acid is consumed under control of PCK1.
prenyl diphosphate is consumed under control of IDI1.
Each of 1,2-diacyl-sn-glycero-3-phosphocholine(1+), 1-alkyl-2-acetyl-sn-glycerol, Lecithin is consumed under control of CPT1.
Each of ammonia, pyruvic acid is consumed under control of BAT1, TRP3.
Each of  Nonaprenyl-4-hydroxybenzoate, C05848, all-trans-polyprenyl diphosphate is consumed under control of COQ2.
dolichyl phosphate is consumed under control of ALG12, ALG3, ALG6, ALG8, ALG9; ALG5 [PMID 10359825].
UDP-N-acetyl-alpha-D-glucosamine is consumed under control of ALG13, ERI1; ALG14 [PMID 16100110].
phosphatidic acid is consumed under control of CDS1 [PMID 3718705, 8380172, 9407135].
Each of 3-sulfino-L-alanine, hypotaurine, gamma-aminobutyric acid is consumed under control of GAD1.
Each of ubiquinones, 3-hexaprenyl-4-hydroxy-5-methoxybenzoic acid, 3-hexaprenyl-4,5-dihydroxybenzoic acid, 5-hydroxy-6-methoxy-3-methyl-2-octaprenyl-1,4-benzoquinone, ubiquinone-8, 3,4-dihydroxy-5-polyprenylbenzoate, 3-Polyprenyl-4-hydroxy-5-methoxybenzoate, 2-Polyprenyl-3-methyl-5-hydroxy-6-methoxy-1,4-benzoquinone is consumed under control of COQ3.
CDP-choline is consumed under control of CPT1 [PMID 10191259, 10893425, 12216837, 12221122].
isopentenyl diphosphate is consumed under control of BTS1 [PMID 9741684, 10026212, 16684881]; IDI1 [PMID 8806705].
S-adenosyl-L-homocysteine is consumed under control of COQ3, COQ5.
CDP-ethanolamine is consumed under control of EPT1 [PMID 10191259, 10893425, 12216837, 12221122, 17132865].
1-phosphatidyl-1D-myo-inositol is consumed under control of ERI1.
ADP is consumed under control of GUK1.
riboflavin is consumed under control of FMN1 [PMID 12623014].
L-aspartic acid is consumed under control of ARG1, GAD1.
IMP is consumed under control of IMD3 [PMID 7903306].
CDP is consumed under control of FMN1, RNR3.
Each of chorismic acid, Indoleglycerol phosphate, anthranilic acid is consumed under control of TRP3.
guanosine 5'-monophosphate is consumed under control of GUK1 [PMID 177353, 211390, 6248551, 8663313].
CMP is consumed under control of CPT1, EPT1, PGS1.
Each of 2-trans,6-trans-farnesyl diphosphate, 2-trans,6-trans,10-trans-geranylgeranyl diphosphate is consumed under control of BTS1.
Each of L-gamma-glutamyl-L-cysteine, L-cysteine is consumed under control of GSH1.
N-Acetyl-L-glutamate is consumed under control of ARG2.
hydrogencarbonate is consumed under control of CPA2 [PMID 4684686, 6249820, 8619816].
GDP is consumed under control of ALG1, ALG11, ALG2, GUK1.
FMN is consumed under control of FMN1.
dUMP is consumed under control of CDC21 [PMID 2656695, 11278511].
UDP is consumed under control of ALG13, ALG14, ALG5.
Each of alpha-D-glucose 6-phosphate, alpha-D-glucose 1-phosphate is consumed under control of PGM1.
carbamoyl phosphate is consumed under control of CPA2 [PMID 2995985, 4684686, 8619816].
CTP is consumed under control of CDS1 [PMID 3718705, 8380172, 9407135]; FMN1.
L-gamma-glutamyl phosphate is consumed under control of PRO1.
1,2-diacyl-sn-glycerol is consumed under control of CPT1, EPT1 [PMID 10191259, 10893425, 12216837, 12221122, 17132865].
CDP-diacylglycerol is consumed under control of CDS1, PGS1.
L-glutamine is consumed under control of CPA2, PET112, TRP3.
UDP-D-glucose is consumed under control of ALG5 [PMID 10359825].
N-acetyl-D-glucosaminyldiphosphodolichol is consumed under control of ALG13; ALG14 [PMID 16100110].
1-phosphatidyl-1D-myo-inositol 4,5-bisphosphate is consumed under control of PLC1 [PMID 2550068, 2841328, 7612269, 7890667, 9360711, 11022047 and 5 more].
beta-D-mannosyldiacetylchitobiosyldiphosphodolichol is consumed under control of ALG1; ALG2 [PMID 12684507].
Each of 2-hexaprenyl-6-methoxy-1,4-benzoquinone, 2-Polyprenyl-6-methoxy-1,4-benzoquinone is consumed under control of COQ5, COQ6.
Each of S-methyl-5-thio-alpha-D-ribose 1-phosphate, S-methyl-5-thio-D-ribulose 1-phosphate is consumed under control of MRI1.
alpha-D-mannosyl-beta-D-mannosyldiacetylchitobiosyldiphosphodolichol is consumed under control of ALG2.
Each of 2-hexaprenyl-6-methoxy-3-methyl-1,4-benzoquinone, 2-Polyprenyl-3-methyl-6-methoxy-1,4-benzoquinone is consumed under control of COQ5.
1-(2-carboxyphenylamino)-1-deoxy-D-ribulose 5-phosphate is consumed under control of TRP1, TRP3.
Each of Glu-tRNA(Gln), Gln-tRNA(Gln) is consumed under control of PET112.
oxaloacetic acid is consumed under control of MDH1, PCK1.
Each of 4-hydroxybenzoic acid, all-trans-decaprenyl diphosphate is consumed under control of COQ2 [PMID 15153069, 17916383].
citric acid is consumed under control of ACO2 [PMID 1946430, 8041788, 16407072].
(S)-malic acid is consumed under control of MDH1 [PMID 9792106, 16740313].
isocitric acid is consumed under control of ACO2, IDH2.
2-oxoglutaric acid is consumed under control of BAT1 [PMID 9165094, 11264579, 12269802, 16141215]; IDH2.
Each of C26-CoA, phytosphingosine is consumed under control of LAG1.
gl:G00006 is consumed under control of ALG11, ALG3.
alpha-Man-(1->2)-alpha-Man-(1->2)-alpha-Man-(1->3)-[alpha-Man-(1->2)-alpha-Man-(1->3)-[alpha-Man-(1->2)-alpha-Man-(1->6)]-alpha-Man-(1->6)]-beta-Man-(1->4)-beta-GlcNAc-(1->4)-alpha-GlcNAc(PP-Dol) is consumed under control of ALG6 [PMID 10359825, 16007612]; ALG9.
Each of Glucose, UDPglucose is consumed under control of ALG5.
glycan G10599 is consumed under control of ALG8.
gl:G00006 is consumed under control of ALG11; ALG3 [PMID 12200473, 15840742].
alpha-D-Man-(1->3)-[alpha-D-Man-(1->6)]-beta-D-Man-(1->4)-beta-D-GlcNAc-(1->4)-2-alpha-D-GlcNAc(PP-Dol) is consumed under control of ALG11 [PMID 11278778]; ALG2.
alpha-Man-(1->2)-alpha-Man-(1->2)-alpha-Man-(1->3)-[alpha-Man-(1->2)-alpha-Man-(1->3)-alpha-Man-(1->6)]-beta-Man-(1->4)-beta-GlcNAc-(1->4)-alpha-GlcNAc(PP-Dol) is consumed under control of ALG12 [PMID 11983712]; ALG9.
alpha-Man-(1->2)-alpha-Man-(1->2)-alpha-Man-(1->3)-[alpha-Man-(1->6)-[alpha-Man-(1->2)-alpha-Man-(1->3)]-alpha-Man-(1->6)]-beta-Man-(1->4)-beta-GlcNAc-(1->4)-alpha-GlcNAc(PP-Dol) is consumed under control of ALG12; ALG9 [PMID 12030331, 15148656, 15945070, 16859551].
C04302 is consumed under control of TRP1.
GDP-mannose is consumed under control of ALG1, ALG11, ALG2.
Aminoadip.-S is used to produce  5-Adenylyl-2-aminoadipate, Holo-Lys2, L-allysine.
trans-Dec-2-enoyl-[acp] is used to produce decanoyl-[acyl-carrier protein].
trans-Dodec-2-enoyl-[acp] is used to produce (R)-3-Hydroxydodecanoyl-[acp].
trans-Hex-2-enoyl-[acp] is used to produce (R)-3-Hydroxyhexanoyl-[acp], Hexanoyl-[acp].
trans-Hexadec-2-enoyl-[acp] is used to produce palmitoyl-[acyl-carrier protein].
trans-Tetradec-2-enoyl-[acp] is used to produce 5-(N,N-hexamethylene)amiloride, myristoyl-[acyl-carrier protein].
Each of 2-hexaprenyl-6-methoxyphenol, 2-Polyprenyl-6-methoxyphenol is used to produce 2-Polyprenyl-6-methoxy-1,4-benzoquinone, 2-hexaprenyl-6-methoxy-1,4-benzoquinone.
2-Dehydropantoate is used to produce (6R)-5,10-methylenetetrahydrofolic acid, 3-methyl-2-oxobutanoic acid.
Phosphatidylserine is used to produce L-serine, phosphatidylethanolamine.
alpha-Isopropylmalate is used to produce 2-isopropylmaleic acid.
 2-Oxo-3-hydroxyisovalerate is used to produce (2S)-2-hydroxy-2-methyl-3-oxobutanoic acid, C04272.
Each of maleylacetic acid, hydrogen fluoride is used to produce 4-Fluoromuconolactone.
4-Acetamidobutanoate is used to produce 4-acetamidobutanal.
6-(N-acetyl-alpha-D-glucosaminyl)-1-phosphatidyl-1D-myo-inositol is used to produce 6-(alpha-D-glucosaminyl)-1-phosphatidyl-1D-myo-inositol, acetic acid.
8-Amino-7-oxononanoate is used to produce 7,8-Diaminononanoate, S-adenosyl-4-methylthio-2-oxobutanoic acid.
N,N'-diacetylchitobiosyldiphosphodolichol is used to produce GDP, N-acetyl-D-glucosaminyldiphosphodolichol, UDP-N-acetyl-alpha-D-glucosamine, beta-D-mannosyldiacetylchitobiosyldiphosphodolichol.
C00441 is used to produce L-homoserine.
apoprotein is used to produce Protein N6-(lipoyl)lysine, adenosine 5'-monophosphate, holo-[acyl-carrier protein].
5-amino-1-(5-phospho-beta-D-ribosyl)imidazole is used to produce 2-formamido-N(1)-(5-phospho-D-ribosyl)acetamidine, 5-amino-1-(5-phospho-D-ribosyl)imidazole-4-carboxylic acid, ATP.
(9S,13S)-1a,1b-dinor-10,11-dihydro-12-oxo-15-phytoenoyl-CoA is used to produce trans-2-Enoyl-OPC6-CoA.
(2S)-2-isopropyl-3-oxosuccinic acid is used to produce 3-Isopropylmalate.
Pantoate is used to produce (R)-pantothenic acid, adenosine 5'-monophosphate.
acceptor is used to produce fumaric acid, hydrogen donor, sulfurous acid.
acetaldehyde is used to produce acetic acid [PMID 224930, 10631996]; 2-(1-hydroxyethyl)thiamine diphosphate, Cytochrome cL, ethanol, ferricytochrome c.
coenzyme A is used to produce acetyl-CoA [PMID 1371749, 1679347, 2188967, 3709573, 8656081, 10679936 and 14 more]; succinyl-CoA [PMID 2188967, 9727038, 11752427, 15946682]; 1,2-diacyl-sn-glycerol, 1-(alk-1-enyl)-sn-glycero-3-phosphoethanolamine, 1-alkyl-sn-glycero-3-phosphocholine, 2-oxoglutaric acid, 3'-dephospho-CoA, ATP, Enzyme N6-(dihydrolipoyl)lysine, IDP, L-glutamic acid, acyl-CoA, butyryl-CoA, decanoyl-CoA, formic acid, glycine, hexanoyl-CoA, octanoyl-CoA, reduced ferredoxin, sn-glycerol 3-phosphate; palmitoyl-CoA [PMID 7711730, 10548543, 17379924, 17681178]; adenosine 5'-monophosphate [PMID 5862532, 7061494, 10198260, 10434065, 10479480, 10548543 and 17 more]; oxaloacetic acid [PMID 1371749, 23932781, 24286864].
acetyl-CoA is used to produce coenzyme A [PMID 1339386, 2351134, 3709573, 4721607, 7911016, 7913309 and 46 more]; acetic acid [PMID 10092594, 16756494]; 2-acetyl-1-alkyl-sn-glycero-3-phosphocholine, 3-oxodecanoyl-CoA, 3-oxohexanoyl-CoA, 3-oxolauroyl-CoA, 3-oxooctanoyl-CoA, ATP, Homocitrate, N-Acetyl-L-glutamate, oxidized ferredoxin, oxirane, pyruvic acid; malonyl-CoA [PMID 7732023, 16854592, 18455495]; N-Acetyl-L-glutamate [PMID 12459178, 15050968]; citric acid [PMID 9792662, 9809442].
choline is used to produce 1,2-diacyl-sn-glycero-3-phosphocholine(1+), Lecithin, Phosphocholine.
acetic acid is used to produce 2-acetyl-1-alkyl-sn-glycero-3-phosphocholine, L-cysteine, N(2)-acetyl-L-ornithine, O-acetyl-L-homoserine, O-acetyl-L-serine, Thioredoxin, Thiosulfate, acetaldehyde, hydrogen sulfide; acetyl-CoA, adenosine 5'-monophosphate [PMID 10843999].
H2O is used to produce C01304, formamidopyrimidine nucleoside triphosphate; formic acid [PMID 7663943, 8068008].
Each of H+, carbon dioxide, NADH is used to produce formic acid.
succinyl-CoA is used to produce coenzyme A [PMID 1939222, 9765290, 9765291, 10727444, 13181903, 15234968 and 3 more]; ATP [PMID 9765290, 9765291, 10727444, 13181903, 15234968, 15877282]; succinic acid [PMID 9765290, 9765291, 10727444, 13181903, 15234968, 15877282 and 1 more]; 2-oxoglutaric acid, ITP, [Dihydrolipoyllysine-residue succinyltransferase] S-succinyldihydrolipoyllysine, oxidized ferredoxin; 5-aminolevulinic acid [PMID 1939222, 16121195].
Homoisocitrate is used to produce 2-oxaloglutaric acid, but-1-ene-1,2,4-tricarboxylic acid.
(-)-ureidoglycolic acid is used to produce allantoic acid, ammonia, glyoxylic acid.
S-adenosyl-L-methionine is used to produce 2-Polyprenyl-3-methyl-6-methoxy-1,4-benzoquinone, 2-hexaprenyl-6-methoxy-3-methyl-1,4-benzoquinone, 3-Polyprenyl-4-hydroxy-5-methoxybenzoate, 3-hexaprenyl-4-hydroxy-5-methoxybenzoic acid, 7,8-Diaminononanoate, L-methionine, S-adenosyl-4-methylthio-2-oxobutanoic acid, fecosterol, phosphatidyl-N-methylethanolamine, precorrin-2, protoporphyrinogen, ubiquinone-8, ubiquinones; S-adenosylmethioninamine [PMID 10029540, 11583147]; S-adenosyl-L-homocysteine [PMID 1508200, 2686980, 3057511, 3346227, 7989373, 8674114 and 124 more]; 5'-deoxyadenosine [PMID 11389890, 16642040, 17150819, 22152680].
ATP is used to produce GTP; ADP [PMID 11594753, 17662945].
glycine is used to produce 5-aminolevulinic acid, L-alanine, L-glutamic acid, L-serine, N(1)-(5-phospho-D-ribosyl)glycinamide, ammonia, coenzyme A, ferrocytochrome c, glutathione, glyoxylic acid, hydrogen peroxide.
protoporphyrin is used to produce protoporphyrinogen; Heme [PMID 3327432, 11175906].
protoporphyrinogen is used to produce S-adenosyl-L-methionine, coproporphyrinogen III; hydrogen peroxide, protoporphyrin [PMID 8771201].
uroporphyrinogen III is used to produce coproporphyrinogen III [PMID 6822570, 8644733, 9564029]; S-adenosyl-L-homocysteine, precorrin-2, preuroporphyrinogen.
coproporphyrinogen III is used to produce protoporphyrinogen [PMID 666752, 16176984, 16258391]; 5'-deoxyadenosine, L-methionine, uroporphyrinogen III.
squalene is used to produce (S)-2,3-epoxysqualene [PMID 10666321]; 2-trans,6-trans-farnesyl diphosphate, presqualene diphosphate.
(S)-2,3-epoxysqualene is used to produce squalene; lanosterol [PMID 5918048, 8593458, 14766201].
presqualene diphosphate is used to produce squalene [PMID 10896663]; 2-trans,6-trans-farnesyl diphosphate.
3'-dephospho-CoA is used to produce coenzyme A [PMID 11994049, 14514684]; ATP, Phosphopantetheine, adenosine 5'-monophosphate.
butyryl-CoA is used to produce 3-oxohexanoyl-CoA, but-2-enoyl-CoA, coenzyme A.
lauroyl-CoA is used to produce trans-dodec-2-enoyl-CoA.
palmitoyl-CoA is used to produce coenzyme A [PMID 9344464, 9691089, 11356169, 11790793, 14517221, 14711372 and 7 more]; (E)-hexadec-2-enoyl-CoA, 3-dehydrosphinganine, ATP, hexadecanoic acid.
malonyl-CoA is used to produce ATP, acetyl-CoA, hydrogencarbonate.
myristoyl-CoA is used to produce trans-tetradec-2-enoyl-CoA.
octanoyl-CoA is used to produce 3-oxodecanoyl-CoA, coenzyme A, trans-oct-2-enoyl-CoA.
D-alanine is used to produce (6S)-5,6,7,8-tetrahydrofolic acid, 2-Methylserine.
(2-aminoethyl)phosphonic acid is used to produce CMP-2-aminoethylphosphonate.
L-leucine is used to produce 4-methyl-2-oxopentanoic acid, L-glutamic acid, ammonia.
C00671 is used to produce C06007, L-isoleucine.
S-adenosylmethioninamine is used to produce S-adenosyl-L-methionine; spermidine [PMID 2069720]; 5'-S-methyl-5'-thioadenosine [PMID 2069720, 7546290].
dihydrofolic acid is used to produce (6R)-5,10-methylenetetrahydrofolic acid, ATP, Dihydropteroate, L-glutamic acid, dUMP, folic acid; (6S)-5,6,7,8-tetrahydrofolic acid [PMID 2248959, 6323448].
(6S)-5,6,7,8-tetrahydrofolic acid is used to produce (6R)-5,10-methylenetetrahydrofolic acid, 3-methyl-2-oxobutanoic acid, 5-methyltetrahydrofolic acid, AICA ribonucleotide, D-alanine, L-homocysteine, N(1)-(5-phospho-D-ribosyl)glycinamide, dihydrolipoylprotein, folic acid; dihydrofolic acid [PMID 2656695, 11278511]; 10-formyltetrahydrofolic acid [PMID 12937168, 16171773, 19948730]; ammonia [PMID 6469978].
10-formyltetrahydrofolic acid is used to produce (6S)-5,6,7,8-tetrahydrofolic acid [PMID 2147474, 8567683, 11096114, 11381136, 12450384, 12937168 and 3 more]; 5-formamido-1-(5-phospho-D-ribosyl)imidazole-4-carboxamide [PMID 8567683, 11096114, 18388293]; N-(N-formylglycyl)-5-O-phosphono-beta-D-ribofuranosylamine.
(6R)-5,10-methenyltetrahydrofolic acid is used to produce (6R)-5,10-methylenetetrahydrofolic acid.
5-formyltetrahydrofolic acid is used to produce (6R)-5,10-methenyltetrahydrofolic acid.
5-methyltetrahydrofolic acid is used to produce (6R)-5,10-methylenetetrahydrofolic acid, (6S)-5,6,7,8-tetrahydrofolic acid, L-methionine, reduced ferredoxin.
5'-xanthylic acid is used to produce IMP, L-glutamic acid; adenosine 5'-monophosphate, guanosine 5'-monophosphate [PMID 7706277, 8089153].
(S)-(+)-allantoin is used to produce allantoic acid.
(N(omega)-L-arginino)succinic acid is used to produce ATP, L-arginine, L-aspartic acid, L-citrulline, fumaric acid.
C04272 is used to produce  2-Oxo-3-hydroxyisovalerate, 3-methyl-2-oxobutanoic acid.
L-homoserine is used to produce C00441.
UTP is used to produce CMP, L-glutamic acid, uridine 5'-monophosphate; UDP [PMID 1851158, 8995405, 9364474, 9488696, 9556635, 10510450 and 10 more]; CTP [PMID 10899599, 16179339, 16820675].
sedoheptulose 7-phosphate is used to produce D-erythrose 4-phosphate, D-xylulose 5-phosphate, Ribose 5-phosphate, beta-D-fructofuranose 6-phosphate.
L-ornithine is used to produce L-arginine, L-glutamic acid, N(2)-acetyl-L-ornithine, putrescine; L-citrulline [PMID 6372096, 11237854]; L-glutamic 5-semialdehyde [PMID 1737786, 6819292, 9514741].
succinic acid is used to produce (S)-dihydroorotic acid, IDP, O-succinyl-L-homoserine, fumaric acid, hydrogen donor, hydrogen sulfide, hydroquinone, succinic semialdehyde, succinyl-CoA.
dolichyl diphosphate is used to produce glycan G00008.
2-oxoadipic acid is used to produce 2-oxaloglutaric acid.
hexadecanoic acid is used to produce adenosine 5'-monophosphate, palmitoyl-CoA [PMID 10548543, 17379924, 17681178]; palmitoyl-[acyl-carrier protein].
nicotinic acid D-ribonucleotide is used to produce 5-O-phosphono-alpha-D-ribofuranosyl diphosphate, ATP, nicotinic acid, quinolinic acid; deamido-NAD(+) [PMID 11248244, 11788603, 12359228, 12574164, 14516279, 16118205 and 1 more].
N-[(R)-4-phosphopantothenoyl]-L-cysteine is used to produce (R)-4'-phosphopantothenic acid, ATP, CTP, L-cysteine, Phosphopantetheine; Phosphopantetheine [PMID 11923312, 15581364].
1-(alk-1-enyl)-sn-glycero-3-phosphoethanolamine is used to produce 1-(alk-1-enyl)-2-acyl-sn-glycero-3-phosphoethanolamine, coenzyme A.
3-hydroxyanthranilic acid is used to produce 3-hydroxy-L-kynurenine.
dolichyl D-mannosyl phosphate is used to produce dolichyl phosphate [PMID 8861954, 11983712, 12030331, 12200473, 15148656, 15840742 and 2 more]; alpha-Man-(1->2)-alpha-Man-(1->2)-alpha-Man-(1->3)-[alpha-Man-(1->2)-alpha-Man-(1->3)-[alpha-Man-(1->2)-alpha-Man-(1->6)]-alpha-Man-(1->6)]-beta-Man-(1->4)-beta-GlcNAc-(1->4)-alpha-GlcNAc(PP-Dol), alpha-Man-(1->2)-alpha-Man-(1->2)-alpha-Man-(1->3)-[alpha-Man-(1->2)-alpha-Man-(1->3)-alpha-Man-(1->6)]-beta-Man-(1->4)-beta-GlcNAc-(1->4)-alpha-GlcNAc(PP-Dol) [PMID 12030331, 15148656, 15945070, 16859551]; 6-O-[alpha-D-mannosyl-(1->4)-alpha-D-glucosaminyl]-O-acyl-1-phosphatidyl-1D-myo-inositol; alpha-Man-(1->2)-alpha-Man-(1->2)-alpha-Man-(1->3)-[alpha-Man-(1->6)-[alpha-Man-(1->2)-alpha-Man-(1->3)]-alpha-Man-(1->6)]-beta-Man-(1->4)-beta-GlcNAc-(1->4)-alpha-GlcNAc(PP-Dol) [PMID 11983712].


Pathway: Metabolic pathways